o-Xylene degradation pathway (EAWAG Biocatalysis/Biodegradation Database)

o-Xylene Pathway Map
o-Xylene is a member of the BTEX class of aromatic compounds (benzene, toluene, ethylbenzene, and XYLENES). The major use of o-xylene is in the manufacture of phthalic anhydride. A small amount is also used in solvent applications and to make bactericides, soybean herbicides and lubricating oils.
Jorgensen et al. (1995) report, "The oxidation of o-xylene proceeded through o-methylbenzyl alcohol, o-methylbenzaldehyde, and o-methylbenzoate." o-Xylene removal depended on the simultaneous degradation of toluene. Higson and Focht (1992) reported that the degradation of 2-Methylbenzoate was utilized by Burkholderia cepacia MB2. The metabolism from 2-Methylbenzoate to 3-methylcatechol is through a proposed carboxy-hydrodiol compound by dioxygenation. Rhodococcus sp. strain YU6 is able to metabolize o-xylene via direct ring oxidation and meta-cleavage (Jang et al., 2005). The related m-Xylene and p-Xylene degradation pathways are also included in the UM-BBD.
Organisms known to start this pathway: Burkholderia cepacia MB2; Rhodococcus sp. strain YU6.

Reactions in order from the starting compound:
1. xylene monooxygenase (EC 1.14.13.-): o-Xylene + NADH + O2 => 2-Methylbenzyl alcohol + NAD+ + H2O; rule bt0036: aromatic Methyl to primary Alcohol; reference: Jorgensen C, Nielsen B, Jensen BK, Mortensen E. Biodegradation (1995) 6(2): 141-6.
2. o-xylene 3,4-dioxygenase (EC 1.14.-.-): o-Xylene + O2 + 2e- + 2H+ => 3,4-Dimethylcatechol + 2e- + 2H+; via [3,4-Dimethylcyclohexa-3,5-diene-cis-1,2-dihydrodiol]; rule bt0005: vic-unsubstituted Aromatic to vic-Dihydroxyaromatic; reference: Jang JY, Kim D, Bae HW, Choi KY, Chae JC, Zylstra GJ, Kim YM, Kim E. J Microbiol (2005) 43(4): 325-30.
3. o-xylene 4,5-dioxygenase (EC 1.14.-.-): o-Xylene + O2 + 2e- + 2H+ => 4,5-Dimethylcatechol + 2e- + 2H+; via [4,5-Dimethylcyclohexa-3,5-diene-1,2-diol]; rule bt0005: vic-unsubstituted Aromatic to vic-Dihydroxyaromatic; reference: Jang JY, Kim D, Bae HW, Choi KY, Chae JC, Zylstra GJ, Kim YM, Kim E. J Microbiol (2005) 43(4): 325-30.
4. benzyl alcohol dehydrogenase (EC 1.1.1.90): 2-Methylbenzyl alcohol + NAD+ => 2-Methylbenzaldehyde + NADH + H+; rule bt0001: primary Alcohol to Aldehyde; reference: Jorgensen C, Nielsen B, Jensen BK, Mortensen E. Biodegradation (1995) 6(2): 141-6.
5. catechol 2,3-dioxygenase (EC 1.13.11.2): 3,4-Dimethylcatechol + O2 => 2-Hydroxy-5-methyl-6-oxohepta-2,4-dienoate + H+; rule bt0008: vic-Dihydroxybenzenoid to extradiol ring cleavage; reference: Kim D, Chae JC, Jang JY, Zylstra GJ, Kim YM, Kang BS, Kim E. Biochem Biophys Res Commun (2005) 326(4): 880-6.
6. 4,5-dimethylcatechol 2,3-dioxygenase (EC 1.13.11.-): 4,5-Dimethylcatechol + O2 => 2-Hydroxy-4,5-dimethyl-6-oxohexa-2,4-dienoate + H+; rule bt0008: vic-Dihydroxybenzenoid to extradiol ring cleavage; reference: Jang JY, Kim D, Bae HW, Choi KY, Chae JC, Zylstra GJ, Kim YM, Kim E. J Microbiol (2005) 43(4): 325-30.
7. benzaldehyde dehydrogenase (EC 1.2.1.7): 2-Methylbenzaldehyde + NADP+ + H2O => o-Methylbenzoate + NADPH + 2H+; rule bt0003: Aldehyde to Carboxylate; reference: Jorgensen C, Nielsen B, Jensen BK, Mortensen E. Biodegradation (1995) 6(2): 141-6.
8. no enzyme named: 2-Hydroxy-5-methyl-6-oxohepta-2,4-dienoate => Carbon Dioxide; reference: Jang JY, Kim D, Bae HW, Choi KY, Chae JC, Zylstra GJ, Kim YM, Kim E. J Microbiol (2005) 43(4): 325-30.
9. no enzyme named: 2-Hydroxy-4,5-dimethyl-6-oxohexa-2,4-dienoate => Carbon Dioxide; reference: Jang JY, Kim D, Bae HW, Choi KY, Chae JC, Zylstra GJ, Kim YM, Kim E. J Microbiol (2005) 43(4): 325-30.
10. toluate dioxygenase (EC 1.14.12.-): o-Methylbenzoate + NADH + O2 + H+ => 1,2-Dihydroxy-6-methylcyclohexa-3,5-dienecarboxylate + NAD+; rule bt0368: 1-carboxy-2-unsubstituted Aromatic to 1-Carboxy-1,2-dihydroxy-2-hydroaromatic; reference: Higson FK, Focht DD. Appl Environ Microbiol (1992) 58(1): 194-200.
11. 1,2-dihydroxy-6-methylcyclohexa-3,5-dienecarboxylate dehydrogenase (EC 1.3.1.68): 1,2-Dihydroxy-6-methylcyclohexa-3,5-dienecarboxylate + NAD+ => 3-Methylcatechol + NADH + H+ + CO2; rule bt0056: 1-Carboxy-1,2-dihydroxy-2-hydrobenzenoid to Catechol derivative; reference: Higson FK, Focht DD. Appl Environ Microbiol (1992) 58(1): 194-200.

Text map:
                   o-Xylene                                      o-Xylene
          Burkholderia cepacia MB2                      Rhodococcus sp. strain YU6
                      |                                              |
                      |                               +--------------+--------------+
                      | xylene                        |                             |
                      | monooxygenase                 v o-xylene                    v o-xylene
                      |                               | 3,4-dioxygenase             | 4,5-dioxygenase
                      |                               |                             |
                      v                               v                             v
             2-Methylbenzyl alcohol         3,4-Dimethylcatechol          4,5-Dimethylcatechol
                      |                               |                             |
                      |                               |                             |
                      | benzylalcohol                 | catechol                    | 4,5-dimethylcatechol
                      | dehydrogenase                 | 2,3-dioxygenase             | 2,3-dioxygenase
                      |                               |                             |
                      v                               v                             v
             2-Methylbenzaldehyde            2-Hydroxy-5-methyl-         2-Hydroxy-4,5-dimethyl-
                      |                    6-oxohepta-2,4-dienoate        6-oxohexa-2,4-dienoate
                      |                               |                             |
                      | benzaldehyde                  |                             |
                      | dehydrogenase                 v E                           v F
                      |                               |                             |
                      v                               v                             v
              o-Methylbenzoate                       CO2                           CO2
          Burkholderia cepacia MB2
                      |
                      |
                      | toluate dioxygenase
                      |
                      |
                      v
            1,2-Dihydroxy-6-methyl-
             cyclohexa-3,5-diene-
                 carboxylate
                      |
                      |
                      | 1,2-dihydroxy-6-methylcyclohexa-
                      | 3,5-dienecarboxylate dehydrogenase
                      |
                      v
               3-Methylcatechol
                      |
                      |
                      |
                      v
                   to the
               Toluene Pathway